Coenzyme F420 biosynthesis in Mycobacterium ulcerans (strain Agy99)

Class: Cofactor biosynthesis

Member: Phosphoenolpyruvate transferase, gene fbiA (MUL_2606), UniProt A0PRG8, EC 2.7.8.28
  enolpyruvoyl-2-diphospho-5'-guanosine + 7,8-didemethyl-8-hydroxy-5-deazariboflavin = dehydro coenzyme F420-0 + GMP + H(+) [RHEA:27510]
  Cofactors: Mg(2+)
  Evidence for the pathway: by sequence model
Member: Phosphoenolpyruvate guanylyltransferase, gene fbiD (MUL_1973), UniProt A0PQ01, EC 2.7.7.105
  phosphoenolpyruvate + GTP + H(+) = enolpyruvoyl-2-diphospho-5'-guanosine + diphosphate [RHEA:30519]
  Function: Guanylyltransferase that catalyzes the activation of phosphoenolpyruvate (PEP) as enolpyruvoyl-2-diphospho-5'-guanosine, via the condensation of PEP with GTP. It is involved in the biosynthesis of coenzyme F420, a hydride carrier cofactor.
  Evidence for the pathway: by sequence model
